A drug

Properties:
* Formula: C6H4O7. C5H14NO. Fe. 3H2O
* Exact mass: 402.0699
* Mol weight: 402.15

Efficacy:
* Anti-anemic

This drug is Ferrocholinate (INN).
KEGG drug D07956
Also called: Fre-Sol (TN)

Cross-references:
* CAS: 1336-80-7
* PubChem: 96024651
* LigandBox: D07956
